RHEA:74431: 1-(1Z-hexadecenyl)-sn-glycero-3-phosphocholine(out) + H(+)(out) = 1-(1Z-hexadecenyl)-sn-glycero-3-phosphocholine(in) + H(+)(in)

Left side:
- 1-(1Z-hexadecenyl)-sn-glycero-3-phosphocholine (outside): CHEBI:73850; formula C24H50NO6P, charge 0; SMILES CCCCCCCCCCCCCC/C=C\OC[C@@H](O)COP(=O)([O-])OCC[N+](C)(C)C
- H(+) [hydron] (outside): CHEBI:15378; formula H, charge 1; SMILES [H+]
Right side:
- 1-(1Z-hexadecenyl)-sn-glycero-3-phosphocholine (inside): CHEBI:73850; formula C24H50NO6P, charge 0; SMILES CCCCCCCCCCCCCC/C=C\OC[C@@H](O)COP(=O)([O-])OCC[N+](C)(C)C
- H(+) [hydron] (inside): CHEBI:15378; formula H, charge 1; SMILES [H+]
Reaction SMILES (left to right): CCCCCCCCCCCCCC/C=C\OC[C@@H](O)COP(=O)([O-])OCC[N+](C)(C)C.[H+]>>CCCCCCCCCCCCCC/C=C\OC[C@@H](O)COP(=O)([O-])OCC[N+](C)(C)C.[H+]
Status: approved, transport across a membrane, chemically balanced.
Specific form of: a 1-O-(1Z-alkenyl)-sn-glycero-3-phosphocholine(out) + H(+)(out) = a 1-O-(1Z-alkenyl)-sn-glycero-3-phosphocholine(in) + H(+)(in) (RHEA:74447)

Enzymes curated in Swiss-Prot (4 proteins, 4 organisms):
- Homo sapiens (Human): SPNS1, Protein spinster homolog 1 (Q9H2V7; experimental; PMID:36161949)
- Mus musculus (Mouse): Spns1, Protein spinster homolog 1 (Q8R0G7; experimental; PMID:36161949)
- Bos taurus (Bovine): SPNS1, Protein spinster homolog 1 (Q08DX7; by similarity)
- Rattus norvegicus (Rat): Spns1, Protein spinster homolog 1 (Q2YDU8; by similarity)

Literature: PMID:36161949
